One subsystem of OptFlux repository model iMF721, a genome-scale metabolic model of an organism that the file does not name: 9 reactions and 9 genes.
The model file names no subsystems; reactions are grouped by the subsystem or pathway that their identifiers have in BiGG, VMH, KEGG or MetaCyc, so a group may be only a fragment of its pathway.

1. D-erythrose 4-phosphate:NAD+ oxidoreductase, EC 1.2.1.72
   H2O + NAD + D-Erythrose4-phosphate <=> NADH + 2 H+ + 4-Phosphoerythronate  (cytosol)
   Genes: (PSHAb0182 and PSHAa0594) or (PSHAa1368)

2. 4-phospho-D-erythronate:NAD+ 2-oxidoreductase, EC 1.1.1.290
   NAD + 4-Phosphoerythronate <=> NADH + H+ + 2-Oxo-3-hydroxy-4-phosphobutanoate  (cytosol)
   Genes: PSHAa2079

3. O-Phospho-4-hydroxy-L-threonine:2-oxoglutarate aminotransferase, EC 2.6.1.52
   2-Oxoglutarate + 4-(Phosphonooxy)-threonine <=> L-Glutamate + 2-Oxo-3-hydroxy-4-phosphobutanoate  (cytosol)
   Genes: PSHAa1422

4. O-Phospho-4-hydroxy-L-threonine phospho-lyase (adding water), EC 4.2.3.1
   H2O + 4-(Phosphonooxy)-threonine => Phosphate + H+ + 4-Hydroxy-L-threonine  (cytosol)
   Genes: PSHAa2377

5. Pyridoxamine-5'-phosphate:oxygen oxidoreductase (deaminating), EC 1.4.3.5
   H2O + O2 + Pyridoxamine phosphate <=> NH3 + Pyridoxal phosphate + H2O2  (cytosol)
   Genes: PSHAa0658

6. Pyridoxine 5-phosphate:oxygen oxidoreductase (deaminating), EC 1.4.3.5
   O2 + Pyridoxine phosphate <=> Pyridoxal phosphate + H2O2  (cytosol)
   Genes: PSHAa0658

7. NAD-dependent threonine 4-phosphate dehydrogenase, EC 1.1.1.262
   NAD + 4-(Phosphonooxy)-threonine <=> NADH + H+ + 2-Amino-3-oxo-4-phosphonooxybutyrate  (cytosol)
   Genes: PSHAa2634

8. rxn05116
   H+ + 2-Amino-3-oxo-4-phosphonooxybutyrate => CO2 + 3-Amino-2-oxopropyl phosphate  (cytosol)
   Genes: none (spontaneous)

9. pyridoxine 5'-phosphate synthase, EC 2.6.99.2
   1-deoxy-D-xylulose5-phosphate + 3-Amino-2-oxopropyl phosphate => 2 H2O + Phosphate + 2 H+ + Pyridoxine phosphate  (cytosol)
   Genes: PSHAa0735

Genes: PSHAb0182, PSHAa0594, PSHAa1368, PSHAa0658, PSHAa1422, PSHAa0735, PSHAa2377, PSHAa2634, PSHAa2079

Subsystem: Vitamin B6 metabolism